Automatic matches of the figure's words to Homo sapiens gene names (unchecked): RHOA, VAT1, RAC1

Caption: The biological mechanism underlying most of these pleiotropic effects of statins is inhibition of isoprenoid metabolism in non-hepatic cells (). Inhibition of mevalonate synthesis reduces cholesterol synthesis as well as synthesis of the isoprenoid intermediates of the cholesterol synthesis pathway, such as farnesol and geranylgeraniol . Isoprenoids are necessary for the posttranslational modification and subsequent trafficking of intracellular signalling molecules. In experimental systems, inhibition of isoprenylation of Rho GTPases mediates some of the cholesterol-independent effects of statins (). For example, the RhoA-dependent cytoskeleton is a negative regulator of eNOS mRNA stability, and statins upregulate eNOS expression by inhibition of RhoA geranylgeranylation . Hence, is it is now possible to explain some important downstream effects of HMG CoA reduction at a cellular level and how they modify cellular phenotype through non-lipid-dependent mechanisms. In addition, many of these effects can be experimentally reproduced in much shorter time course than would be expected by effects mediated by lipid lowering alone. However, the question remains, do these effects occur in humans - and are they quantitatively relevant?
Paper: Isoprenoid Metabolism and the Pleiotropic Effects of Statins. Ulrich Laufs, et al. Curr Atheroscler Rep. ;5(5):372-378. PMC2676316
Pathway figure: Isoprenoid Metabolism and the Pleiotropic Effects of Statins
